# HSPB2
Organism: Homo sapiens
Modification: phosphorylation
Protein name: Heat shock protein beta-2

Substrates and sites (the sources may list a subunit or partner of the modifying enzyme):
1. MAPKAPK3: Ser78 [KEA; PMID 8774846]